ethaverine
Homo sapiens, Comparative Toxicogenomics Database, MeSH C007639

Ethaverine results in decreased activity of protein:
- KCNH2 (PMID 28551711)
